Reaction: DTDP-3-acetamido-alpha-D-fucose + N-acetyl-alpha-D-galactosaminyl-diphospho-ditrans,octacis-undecaprenol + UDP-N-acetyl-alpha-D-galactosamine + UDP-alpha-D-galactose + dTDP-alpha-D-glucose = Cytoplasmic O antigen group O:63 repeat unit on undecaprenyl diphosphate carrier + 2 UDP + 2 dTDP
Not balanced or not checked.
Compounds:
- DTDP-3-acetamido-alpha-D-fucose (MNXM1092931; biggM:dtdpquip3nac)
- N-acetyl-alpha-D-galactosaminyl-diphospho-ditrans,octacis-undecaprenol (MNXM1094356; biggM:udcdpgalnac)
- UDP-N-acetyl-alpha-D-galactosamine (MNXM1100890; chebi:67138), C17H25N3O17P2, charge -2, SMILES CC(=O)N[C@H]1[C@@H](OP(=O)([O-])OP(=O)([O-])OC[C@H]2O[C@@H](N3C=CC(=O)NC3=O)[C@H](O)[C@@H]2O)O[C@H](CO)[C@H](O)[C@@H]1O
- UDP-alpha-D-galactose (MNXM1104754; chebi:66914), C15H22N2O17P2, charge -2, SMILES O=C1C=CN([C@@H]2O[C@H](COP(=O)([O-])OP(=O)([O-])O[C@H]3O[C@H](CO)[C@H](O)[C@H](O)[C@H]3O)[C@@H](O)[C@H]2O)C(=O)N1
- dTDP-alpha-D-glucose (MNXM1105949; chebi:57477), C16H24N2O16P2, charge -2, SMILES CC1=CN([C@H]2C[C@H](O)[C@@H](COP(=O)([O-])OP(=O)([O-])O[C@H]3O[C@H](CO)[C@@H](O)[C@H](O)[C@H]3O)O2)C(=O)NC1=O
- Cytoplasmic O antigen group O:63 repeat unit on undecaprenyl diphosphate carrier (MNXM1094361; biggM:udcdpgalnac_a1_3_galnac_a1_4_glc_b1_4_gal_a1_4_fuc3nac)
- UDP (MNXM1102128; chebi:58223), C9H11N2O12P2, charge -3, SMILES O=C1C=CN([C@@H]2O[C@H](COP(=O)([O-])OP(=O)([O-])[O-])[C@@H](O)[C@H]2O)C(=O)N1
- dTDP (MNXM152; chebi:58369), C10H13N2O11P2, charge -3, SMILES CC1=CN([C@H]2C[C@H](O)[C@@H](COP(=O)([O-])OP(=O)([O-])[O-])O2)C(=O)NC1=O

The same reaction in each source database:
- BiGG: 2 DTDP C10H13N2O11P2 + 2 UDP C9H11N2O12P2 + Cytoplasmic O antigen group O:63 repeat unit on undecaprenyl diphosphate carrier = DTDPglucose + UDPgalactose + UDP-N-acetyl-D-galactosamine + DTDP-3-acetamido-alpha-D-fucose + N-acetyl-alpha-D-galactosaminyl-diphospho-ditrans,octacis-undecaprenol

Names: Lumped glycosyltransferase reactions group O:63: galactosyltransferase, glucosyltransferase, acetylgalactosyltransferase, acetyl-quinovosaminyltransferase

Source identifiers: BiGG GTLOA63
MetaNetX MNXR157956
